Azi2: innate immunity interactions
Curated in InnateDB. Organism: Mus musculus.

- Azi2 interacts with Tbkbp1 (physical association). luminescence based mammalian interactome mapping, embryonic kidney cell line, PMID 17568778
- Azi2 physically associates with Azi2 (physical association). luminescence based mammalian interactome mapping, embryonic kidney cell line, PMID 17568778
- CALCOCO2 interacts with Azi2 (physical association). anti tag coimmunoprecipitation, epithelial cell, embryonic kidney cell line, PMID 19820708
- IKBKE interacts with Azi2 (physical association). luminescence based mammalian interactome mapping, embryonic kidney cell line, PMID 17568778
- Tbk1 interacts with Azi2 (physical association). tandem affinity purification, macrophage, ascites, PMID 18583960; luminescence based mammalian interactome mapping, embryonic kidney cell line, PMID 17568778; affinity chromatography technology, PMID 21903422